Organism: Bacillus subtilis 168
Source: SubtiWiki functional category

Genes and their functions:
- tuaA/1 (BSU_35609): biosynthesis of teichuronic acid
   product: lipid carrier sugar transferase
   reaction: di-trans,octa-cis-undecaprenyl phosphate + UDP-N-acetyl-α-D-galactosamine => N-acetyl-α-D-galactosaminyl-1-diphospho-di-trans,octa-cis-undecaprenol + UMP (according to UniProt)
- tuaA/2 (BSU_35610): biosynthesis of teichuronic acid
   product: lipid carrier sugar transferase
   reaction: di-trans,octa-cis-undecaprenyl phosphate + UDP-N-acetyl-α-D-galactosamine => N-acetyl-α-D-galactosaminyl-1-diphospho-di-trans,octa-cis-undecaprenol + UMP (according to UniProt)
- tuaB (BSU_35600): biosynthesis of teichuronic acid
   localization: cell membrane (according to UniProt)
   essential: yes
- tuaC (BSU_35590): biosynthesis of teichuronic acid
   product: sugar transferase
- tuaD (BSU_35580): biosynthesis of teichuronic acid
   product: UDP glucose 6-dehydrogenase
   EC: 1.1.1.22
   reaction: H2O + 2 NAD+ + UDP-α-D-glucose => 3 H+ + 2 NADH + UDP-α-D-glucuronate (according to UniProt)
   effectors: ptkA-dependent phosphorylation stimulates TuaD activity [PMID 12970183]
   modification: phosphorylation on a Tyr residue by ptkA [PMID 12970183], dephosphorylated by ptpZ [PMID 15866923]
   localization: cytoplasm (according to Swiss-Prot)
- tuaE (BSU_35570): biosynthesis of teichuronic acid
   localization: cell membrane (according to UniProt)
- tuaF (BSU_35560): biosynthesis of teichuronic acid
   localization: cell membrane (according to UniProt)
- tuaG (BSU_35550): biosynthesis of teichuronic acid
   product: sugar transferase
- tuaH (BSU_35540): biosynthesis of teichuronic acid
   product: sugar transferase

The category is: Biosynthesis of teichuronic acid

Parent categories: Cellular processes > Cell envelope and cell division > Cell wall synthesis
